Pathway figure: LncRNAs modulate MR of solid tumor cells by influencing lipid metabolism
Paper: LncRNA mediated metabolic reprogramming: the chief culprits of solid tumor malignant progression: an update review. Kun Fang, et al. Nutr Metab (Lond). 2024;21(NA). PMC11549785, F2
Text mining of the figure suggests these Homo sapiens genes: LINC00924, HNRNPC, PPARA, CPT1A, CD36, FABP4, NEAT1, FABP5, LNMICC, ACSL1, NPM1

Caption: LncRNAs modulate MR of solid tumor cells by influencing lipid metabolism. LncRNAs significantly regulate the mRNA stability of FAO-related genes and lipid synthesis-related genes through epigenetic mechanisms. These mechanisms trigger crucial lipid metabolism-associated signaling pathways, thereby governing MR of solid tumor cells. In this figure, we mainly summarize that lncRNA LINC00924 substantially enhances FAO, fatty acid uptake and upregulates the expression of fatty acid transport-related proteins. Mechanistically, LINC00924 modulates the alternative splicing of the MNK2 precursor mRNA by binding with HNRNPC. This interaction downregulates Mnk2a splicing, which, in turn, regulates the p38 MAPK-PPARα signaling pathway. Meanwhile, lncRNA NEAT1 upregulates the expression of ATGL, which catalyzes triglyceride hydrolysis to yield diacylglycerol and FFAs to potentiate the PPARα signaling pathway. LncRNA HUCL also upregulates the expression of ACSL1 to activate above pathway. Furthermore, lncRNA LNMICC facilitates the nuclear translocation of NPM1 transcription factor to bind to the promoter region of FABP5, stimulating its transcription and consequently bolstering fatty acid metabolism. Besides, the lncRNA ROPM influences phospholipid MR by upregulating PLA2G16 expression and enhancing the production of FFA and arachidonic acid, which activates critical oncogenic signaling pathways, including PI3K-AKT, Wnt-β-catenin, and Hippo-YAP. At last, all these lncRNAs related pathways influence lipid metabolism to modulate MR in solid tumor cells
